Folate in an organism that the file does not name
Subsystem of OptFlux repository model iBif452, a genome-scale metabolic model of an organism that the file does not name. It holds 16 reactions and 12 genes.

- ATP_C10H16N5O13P3 + 5-Formyltetrahydrofolate_C20H23N7O7 ⇌ ADP_C10H15N5O10P2 + Phosphate_H3O4P + 5,10-Methenyltetrahydrofolate_C20H21N7O6 in the cytosol. 5-formyltetrahydrofolate cyclo-ligase, encoded by BIFADO_00533.
- ATP_C10H16N5O13P3 + Formate_CH2O2 + 5,6,7,8-Tetrahydrofolate_C19H23N7O6 ⇌ ADP_C10H15N5O10P2 + Phosphate_H3O4P + 10-Formyltetrahydrofolate_C20H23N7O7 in the cytosol. formate-tetrahydrofolate ligase (EC 6.3.4.3), encoded by BIFADO_00373.
- H+ + 10-Formyltetrahydrofolate_C20H23N7O7 ⇌ H2O_H2O + 5,10-Methenyltetrahydrofolate_C20H21N7O6 in the cytosol. methenyltetrahydrofolate cyclohydrolase (EC 3.5.4.9), encoded by BIFADO_01349.
- NADPH_C21H30N7O17P3 + 5,10-Methenyltetrahydrofolate_C20H21N7O6 ⇌ NADP+_C21H28N7O17P3 + 5,10-Methylenetetrahydrofolate_C20H23N7O6 in the cytosol. methylenetetrahydrofolate dehydrogenase (NADP) (EC 1.5.1.5), encoded by BIFADO_01349.
- H+ + NADPH_C21H30N7O17P3 + 7,8-Dihydrofolate_C19H21N7O6 ⇌ NADP+_C21H28N7O17P3 + 5,6,7,8-Tetrahydrofolate_C19H23N7O6 in the cytosol. dihydrofolate reductase (EC 1.5.1.3), encoded by BIFADO_00652.
- 2 H+ + NADH_C21H29N7O14P2 + 5,10-Methylenetetrahydrofolate_C20H23N7O6 → NAD+_C21H27N7O14P2 + 5-Methyltetrahydrofolate_C20H25N7O6 in the cytosol. 5,10-methylenetetrahydrofolate reductase (NADH) (EC 1.5.1.20), encoded by BIFADO_01249.
- H2O_H2O + Dihydroneopterin monophosphate_C9H14N5O7P → Phosphate_H3O4P + Dihydroneopterin_C9H13N5O4 in the cytosol. Dihydroneopterin monophosphate dephosphorylase (EC 3.1.3.1), encoded by BIFADO_02465.
- Dihydroneopterin_C9H13N5O4 → Glycolaldehyde_C2H4O2 + 6-hydroxymethyl dihydropterin_C7H9N5O2 in the cytosol. dihydroneopterin aldolase (EC 4.1.2.25), encoded by BIFADO_00671.
- ATP_C10H16N5O13P3 + 6-hydroxymethyl dihydropterin_C7H9N5O2 → H+ + AMP_C10H14N5O7P + 6-hydroxymethyl-dihydropterin pyrophosphate_C7H8N5O8P2 in the cytosol. 6-hydroxymethyl-dihydropterin pyrophosphokinase (EC 2.7.6.3), encoded by BIFADO_00671.
- 4-Aminobenzoate_C7H6NO2 + 6-hydroxymethyl-dihydropterin pyrophosphate_C7H8N5O8P2 → Diphosphate_H4O7P2 + Dihydropteroate_C14H14N6O3 in the cytosol. dihydropteroate synthase (EC 2.5.1.15), encoded by BIFADO_00670.
- 2-Amino-4-hydroxy-6-(erythro-1,2,3-trihydroxypropyl)dihydropteridine triphosphate_C9H16N5O13P3 ⇌ H+ + Diphosphate_H4O7P2 + Dihydroneopterin monophosphate_C9H14N5O7P in the cytosol. Dihydroneopterin triphosphate pyrophosphatase (EC 3.6.1.67), no gene assigned.
- ATP_C10H16N5O13P3 + L-Glutamate_C5H9NO4 + Dihydropteroate_C14H14N6O3 → ADP_C10H15N5O10P2 + H+ + Phosphate_H3O4P + 7,8-Dihydrofolate_C19H21N7O6 in the cytosol. dihydrofolate synthase (EC 6.3.2.12), encoded by BIFADO_02187.
- ATP_C10H16N5O13P3 + L-Glutamate_C5H9NO4 + Dihydropteroate_C14H14N6O3 → ADP_C10H15N5O10P2 + H+ + Phosphate_H3O4P + 7,8-Dihydrofolate_C19H21N7O6 in the cytosol. dihydrofolate synthase (EC 6.3.2.17), encoded by BIFADO_02187.
- H2O_H2O + GTP_C10H16N5O14P3 → H+ + Formate_CH2O2 + 2-Amino-4-hydroxy-6-(erythro-1,2,3-trihydroxypropyl)dihydropteridine triphosphate_C9H16N5O13P3 in the cytosol. GTP cyclohydrolase I (EC 3.5.4.16), encoded by BIFADO_00669.
- L-Glutamine_C5H10N2O3 + chorismate_C10H10O6 → L-Glutamate_C5H9NO4 + 4-amino-4-deoxychorismate_C10H10NO5 in the cytosol. 4-amino-4-deoxychorismate synthase (EC 2.6.1.85), encoded by BIFADO_00198.
- 4-amino-4-deoxychorismate_C10H10NO5 → H+ + Pyruvate_C3H4O3 + 4-Aminobenzoate_C7H6NO2 in the cytosol. 4-aminobenzoate synthase (EC 4.1.3.38), encoded by BIFADO_00244.